Reaction: H+ + NADPH + O2 + 24(S)-Hydroxycholesterol <-> H2O + NADP+ + Dihydroxycholesterol (SABIO-RK)

Homo sapiens: cholesterol 24-hydroxylase (EC 1.14.14.25), CYP46A1 (Q9Y6A2). Source: Broad substrate specificity of human cytochrome P450 46A1 which initiates cholesterol degradation in the brain (PMID 14640697).
  - 24(S)-Hydroxycholesterol + NADPH + H+ + O2 => Dihydroxycholesterol + NADP+ + H2O; tissue brain; rate law Michaelis-Menten; recombinant; pH 7.2, 37 °C; concentration(unknown compound) 1e-07 M, Km(24(S)-Hydroxycholesterol) 2.2e-06 ± 1e-07 M, concentration(NADPH) 0.001 M, kcat 0.0195 ± 0.0025 mol s^-1 mol^-1, concentration(24(S)-Hydroxycholesterol) 2e-06 to 5e-05 M, Kd(24(S)-Hydroxycholesterol) 1.1e-07 ± 1e-08 M